Curated chemical-gene interactions, Comparative Toxicogenomics Database
Organism: Mus musculus

The compound results in decreased activity of protein mutant form:
- Alk (PMID 21838707)

Effects on cell and tissue processes:
- the compound results in increased positive regulation of cell death, in Mammary Glands, Animal, Cells, Cultured (PMID 25330770)

Compound: NVP-TAE684 (MeSH C516714)
